Relations between molecules in a Homo sapiens pathway from KEGG.
Pathway Commons derived these pairs by rule from the database's reactions. Any PMIDs belong to those reactions, and may not test the pair.

ALAD catalyses a step that precedes the step catalysed by ALAS1, ALAS2; HMBS [PMID 457661, 2875434, 6769048, 7354069, 7354072, 10706561 and 4 more].
Each of ALAS1, ALAS2 catalyses a step that precedes the step catalysed by ALAD [PMID 457661, 2095458, 11032836].
COX10 catalyses a step that precedes the step catalysed by COX15 [PMID 8078902, 9177788, 9878253, 12474143, 12928484, 15235026 and 2 more].
CPOX catalyses a step that precedes the step catalysed by PPOX [PMID 666752, 8159699, 8771201, 16176984, 16258391, 23467411]; UROD.
FECH catalyses a step that precedes the step catalysed by COX10 [PMID 3327432, 8078902, 8276824, 9177788, 11175906, 12928484 and 1 more]; FTMT, PPOX; HCCS [PMID 8276824, 23150584].
HMBS catalyses a step that precedes the step catalysed by ALAD; UROS [PMID 2875434, 3174619, 3805019, 6769048, 7354069, 7592565 and 2 more].
PPOX catalyses a step that precedes the step catalysed by CPOX; FECH [PMID 8276824, 8771201].
Each of UGT1A1, UGT1A10, UGT1A3, UGT1A4, UGT1A5, UGT1A6, UGT1A7, UGT1A8, UGT1A9, UGT2A1, UGT2A2, UGT2A3, UGT2B10, UGT2B11, UGT2B15, UGT2B17, UGT2B28, UGT2B4, UGT2B7 catalyses a step that precedes the step catalysed by GUSB.
UROD catalyses a step that precedes the step catalysed by CPOX [PMID 3015909, 8159699, 8407975, 14633982]; UROS.
UROS catalyses a step that precedes the step catalysed by HMBS; UROD [PMID 3015909, 3174619, 3805019, 6822570, 7592565, 8644733 and 3 more].
HEME is consumed under control of COX10 [PMID 8078902, 12928484]; FECH; HCCS [PMID 23150584].
Each of Triphosphate, adenosylcob(III)yrinic acid a,c-diamide, cob(I)yrinic acid a,c diamide, cobinamide is consumed under control of MMAB.
Each of coenzyme A, succinyl-CoA is consumed under control of ALAS1, ALAS2.
glycine is consumed under control of ALAS1, ALAS2 [PMID 2263504].
protoporphyrin is consumed under control of FECH, PPOX.
protoporphyrinogen is consumed under control of CPOX, PPOX.
uroporphyrinogen III is consumed under control of UROD, UROS.
coproporphyrinogen III is consumed under control of CPOX [PMID 19339664]; UROD.
apocytochrome c is consumed under control of HCCS.
Each of L-glutamic acid, tRNA(Glu) is consumed under control of EARS2.
ammonia is consumed under control of HMBS.
hydrogen peroxide is consumed under control of PPOX.
preuroporphyrinogen is consumed under control of HMBS, UROS.
bilirubin IXalpha is consumed under control of BLVRB, UGT1A10, UGT1A3, UGT1A4, UGT1A5, UGT1A6, UGT1A7, UGT1A8, UGT1A9, UGT2A1, UGT2A2, UGT2A3, UGT2B10, UGT2B11, UGT2B15, UGT2B17, UGT2B28, UGT2B4, UGT2B7; UGT1A1 [PMID 12153725, 15557560, 15921999, 15988124, 17599282, 17898154 and 6 more].
UDP-alpha-D-glucuronic acid is consumed under control of UGT1A1, UGT1A10, UGT1A3, UGT1A4, UGT1A5, UGT1A6, UGT1A7, UGT1A8, UGT1A9, UGT2A1, UGT2A2, UGT2A3, UGT2B10, UGT2B11, UGT2B15, UGT2B17, UGT2B28, UGT2B4, UGT2B7.
porphobilinogen is consumed under control of ALAD, HMBS.
2-trans,6-trans-farnesyl diphosphate is consumed under control of COX10.
Each of hydrogen donor, bis(beta-glucosyluronic acid)bilirubin is consumed under control of GUSB.
5-aminolevulinic acid is consumed under control of ALAD [PMID 8687997, 30025905]; ALAS1, ALAS2.
heme o is consumed under control of COX15.
uroporphyrinogen I is consumed under control of UROD.
iron(2+) is consumed under control of FECH [PMID 3327432, 8276824, 11175906]; FTMT [PMID 2154449, 9162052, 9722559, 11323407, 15201052, 16405854].
deoxyhemoglobin is consumed under control of HMOX1, HMOX2.
HEME is used to produce cytochrome c, heme o, iron(2+), protoporphyrin.
Each of Triphosphate, adenosylcob(III)yrinic acid a,c-diamide is used to produce ATP, cob(I)yrinic acid a,c diamide.
coenzyme A is used to produce glycine, succinyl-CoA.
succinyl-CoA is used to produce 5-aminolevulinic acid, coenzyme A.
glycine is used to produce coenzyme A; 5-aminolevulinic acid [PMID 2263504].
protoporphyrin is used to produce HEME, protoporphyrinogen.
protoporphyrinogen is used to produce coproporphyrinogen III, hydrogen peroxide, protoporphyrin.
uroporphyrinogen III is used to produce coproporphyrinogen III, preuroporphyrinogen.
coproporphyrinogen III is used to produce protoporphyrinogen, uroporphyrinogen III.
apocytochrome c is used to produce cytochrome c.
Each of L-glutamic acid, tRNA(Glu) is used to produce Glu-tRNA(Glu), adenosine 5'-monophosphate.
ammonia is used to produce porphobilinogen.
hydrogen peroxide is used to produce protoporphyrinogen.
preuroporphyrinogen is used to produce porphobilinogen, uroporphyrinogen III.
bilirubin IXalpha is used to produce UDP, biliverdin, bis(beta-glucosyluronic acid)bilirubin.
UDP-alpha-D-glucuronic acid is used to produce UDP, bis(beta-glucosyluronic acid)bilirubin.
porphobilinogen is used to produce 5-aminolevulinic acid, ammonia, preuroporphyrinogen.
2-trans,6-trans-farnesyl diphosphate is used to produce heme o.
hydrogen donor is used to produce D-Glucuronic acid, D-Urobilinogen; acceptor [PMID 3107223, 3931955, 6406469, 9378846, 10027795, 11050152 and 4 more].
5-aminolevulinic acid is used to produce glycine, porphobilinogen, succinyl-CoA.
bis(beta-glucosyluronic acid)bilirubin is used to produce D-Glucuronic acid, D-Urobilinogen, acceptor.
heme o is used to produce ferroheme a.
cob(I)yrinic acid a,c diamide is used to produce Triphosphate, adenosylcob(III)yrinic acid a,c-diamide.
uroporphyrinogen I is used to produce coproporphyrinogen I [PMID 17360334].
cobinamide is used to produce Triphosphate, adenosylcobinamide.
iron(2+) is used to produce HEME; iron(3+) [PMID 199619, 2154449, 8299992, 8695634, 8942986, 9162052 and 8 more].
deoxyhemoglobin is used to produce FAD, biliverdin, carbon monoxide, globin, iron(3+).
ALAD controls production of 5-aminolevulinic acid, porphobilinogen.
Each of ALAS1, ALAS2 controls production of coenzyme A, glycine, succinyl-CoA; 5-aminolevulinic acid [PMID 2263504].
BLVRB controls production of biliverdin.
COX10 controls production of heme o.
COX15 controls production of ferroheme a [PMID 12474143].
CPOX controls production of protoporphyrinogen [PMID 11248690, 19339664]; coproporphyrinogen III.
EARS2 controls production of Glu-tRNA(Glu), adenosine 5'-monophosphate.
FECH controls production of HEME [PMID 8276824]; iron(2+), protoporphyrin.
FTMT controls production of iron(3+) [PMID 2154449, 9162052, 9722559, 16405854].
GUSB controls production of D-Glucuronic acid, D-Urobilinogen, acceptor.
HCCS controls production of cytochrome c.
HMBS controls production of ammonia, porphobilinogen, preuroporphyrinogen.
HMOX1 controls production of FAD, biliverdin, globin, iron(3+); carbon monoxide [PMID 9380736, 10467099, 11880364, 12783778, 15582353, 16356137 and 4 more].
HMOX2 controls production of FAD, biliverdin, globin, iron(3+); carbon monoxide [PMID 9380736, 16356137, 19556236].
MMAB controls production of Triphosphate, adenosylcob(III)yrinic acid a,c-diamide, adenosylcobinamide, cob(I)yrinic acid a,c diamide.
PPOX controls production of protoporphyrin, protoporphyrinogen; hydrogen peroxide [PMID 8771201, 23467411].
UGT1A1 controls production of UDP [PMID 1339448, 3082969, 4639028, 6654901, 6796486, 8027054 and 2 more]; bis(beta-glucosyluronic acid)bilirubin.
UGT1A10 controls production of UDP [PMID 18052085, 19545173, 27556486]; bis(beta-glucosyluronic acid)bilirubin.
Each of UGT1A3, UGT1A9 controls production of UDP [PMID 8687483, 12433823, 14570768, 15135306, 16258079]; bis(beta-glucosyluronic acid)bilirubin.
UGT1A4 controls production of UDP [PMID 1339448, 3082969, 4639028, 6654901, 6796486, 8027054 and 5 more]; bis(beta-glucosyluronic acid)bilirubin.
Each of UGT1A5, UGT1A7, UGT1A8, UGT2A1, UGT2A2, UGT2A3, UGT2B10, UGT2B11, UGT2B15, UGT2B17, UGT2B28, UGT2B4, UGT2B7 controls production of UDP [PMID 8687483, 16258079]; bis(beta-glucosyluronic acid)bilirubin.
UGT1A6 controls production of UDP [PMID 3705620, 8687483, 16258079, 17482904]; bis(beta-glucosyluronic acid)bilirubin.
UROD controls production of coproporphyrinogen I, coproporphyrinogen III, uroporphyrinogen III.
UROS controls production of preuroporphyrinogen, uroporphyrinogen III.
HEME reacts with 2-trans,6-trans-farnesyl diphosphate, apocytochrome c.
Triphosphate reacts with adenosylcob(III)yrinic acid a,c-diamide.
coenzyme A reacts with 5-aminolevulinic acid, carbon dioxide.
succinyl-CoA reacts with glycine.
protoporphyrin reacts with hydrogen peroxide, iron(2+).
Each of protoporphyrinogen, coproporphyrinogen III reacts with carbon dioxide.
L-glutamic acid reacts with tRNA(Glu).
ammonia reacts with preuroporphyrinogen.
carbon dioxide reacts with 5-aminolevulinic acid [PMID 7592562].
bilirubin IXalpha reacts with UDP-alpha-D-glucuronic acid.
hydrogen donor reacts with bis(beta-glucosyluronic acid)bilirubin.

Genes (38): ALAD, ALAS1, ALAS2, BLVRB, COX10, COX15, CPOX, EARS2, FECH, FTMT, GUSB, HCCS, HMBS, HMOX1, HMOX2, MMAB, PPOX, UGT1A1, UGT1A10, UGT1A3, UGT1A4, UGT1A5, UGT1A6, UGT1A7, UGT1A8, UGT1A9, UGT2A1, UGT2A2, UGT2A3, UGT2B10, UGT2B11, UGT2B15, UGT2B17, UGT2B28, UGT2B4, UGT2B7, UROD, UROS
Small molecules (46): 2-trans,6-trans-farnesyl diphosphate; 5-aminolevulinic acid; ATP; D-Glucuronic acid; D-Urobilinogen; FAD; Glu-tRNA(Glu); HEME; L-glutamic acid; Triphosphate; UDP; UDP-alpha-D-glucuronic acid; acceptor; adenosine 5'-monophosphate; adenosylcob(III)yrinic acid a,c-diamide; adenosylcobinamide; ammonia; apocytochrome c; bilirubin IXalpha; biliverdin; bis(beta-glucosyluronic acid)bilirubin; carbon dioxide; carbon monoxide; cob(I)yrinic acid a,c diamide; cobinamide; coenzyme A; coproporphyrinogen I; coproporphyrinogen III; cytochrome c; deoxyhemoglobin; ferroheme a; globin; glycine; heme o; hydrogen donor; hydrogen peroxide; iron(2+); iron(3+); porphobilinogen; preuroporphyrinogen; protoporphyrin; protoporphyrinogen; succinyl-CoA; tRNA(Glu); uroporphyrinogen I; uroporphyrinogen III

Pathway: Porphyrin and chlorophyll metabolism
Linked maps: Alanine, aspartate and glutamate metabolism; Glycine, serine and threonine metabolism